Operon: endA
Organism: Escherichia coli K-12 MG1655
Source: RegulonDB 14.5
Location: 3090347-3091054, forward strand
Promoter sequences: the transcription start is the capital letter

Genes in order:
1. endA (b2945): DNA-specific endonuclease I

Transcription units:
- endA, from promoter endAp1, start -20 from endA, sequence aggaactttcctgatctggctgattgcataccaaaacagctttcgctacgttgctggctcGttttaacacggagtaagtga; ends at a mapped terminator. Weak evidence, PMID 7867949.
- endA, from promoter endAp2, start -72 from endA, sequence gctgtgttcactgcggtgaacagctggttgcgaaataaccatctgaactatcaggaacttTcctgatctggctgattgcat; ends at a mapped terminator. Weak evidence, PMID 7867949.
